Anethole Trithione
Mus musculus, Comparative Toxicogenomics Database, MeSH D000781

Interactions in context:
- Anethole Trithione inhibits the reaction [Carbon Tetrachloride results in increased expression of GPT protein] (PMID 3196385)
- Anethole Trithione promotes the reaction [Chloroform results in increased activity of GPT protein] (PMID 3795300)
